Organism: Homo sapiens
Source: GPCRdb, functional category of intercellular communication
Parent category: receptor

Members (3):
C3AR1, C5AR1, C5AR2

Category: class a rhodopsin peptide complement peptide